SNARE complex (Stx5, p97, Nsfl1c)
Rattus norvegicus, CORUM

SNARE (N-ethylmaleimide-sensitive factor attachment protein receptor) complexes are responsible for membrane fusion in the secretory pathway. The SNARE complex containing syntaxin5, p97 and p47 is involved in the regulation of the smooth domain of transitional ER and hence one of the earliest membrane differentiated components of the secretory pathway.

Functions: protein binding; protein transport; protein transporter activity; ER to Golgi vesicle-mediated transport; vesicle fusion; synaptic vesicle transport; synaptic vesicle exocytosis; endoplasmic reticulum; Golgi apparatus
Purification: electron microscopy
Reference: PMID 10930451

Subunits (3):
- Stx5 (syntaxin 5): Syntaxin-5
- Vcp (valosin-containing protein): Transitional endoplasmic reticulum ATPase
- Nsfl1c (NSFL1 cofactor): NSFL1 cofactor p47
